UDP-glucose:pelargonidin 3-O-rutinoside 5-O-beta-D-glucosyltransferase
KEGG reaction R06803

[Equation]
Pelargonidin 3-O-rutinoside + UDP-glucose <=> Pelargonidin 3-O-rutinoside 5-O-beta-D-glucoside + UDP

[Compounds]
  UDP (C00015, C9H14N2O12P2)
  UDP-glucose (C00029, C15H24N2O17P2)
  Pelargonidin 3-O-rutinoside (C12644, C27H31O14)
  Pelargonidin 3-O-rutinoside 5-O-beta-D-glucoside (C12645, C33H41O19)

[Substrate-product pairs]
  UDP / UDP-glucose (RC00005)
  Pelargonidin 3-O-rutinoside / Pelargonidin 3-O-rutinoside 5-O-beta-D-glucoside (RC00171)

[Pathways]
  Anthocyanin biosynthesis (map00942)

[Enzymes]
  cyanidin 3-O-rutinoside 5-O-glucosyltransferase (EC 2.4.1.116)

[Orthologs]
  cyanidin 3-O-rutinoside 5-O-glucosyltransferase (K23261)

[Comment]
  cyanidin 3-O-rutinoside 5-O-glucosyltransferase

[Cross-references]
  RHEA: 24864
